Source: MetaCyc pathway diagram

Processes:
1. O2 + cholesterol => hydrogen peroxide + cholest-5-en-3-one
   catalysed by: ChoB
2. cholest-5-en-3-one => cholest-4-en-3-one
   catalysed by: ChoB; HsdD
3. O2 + H+ + cholest-4-en-3-one + NADH => H2O + NAD+ + (25S)-26-hydroxycholest-4-en-3-one
4. NADH + H+ + (25S)-26-hydroxycholest-4-en-3-one + O2 => (25S)-26-oxocholest-4-en-3-one + 2 H2O + NAD+
5. NADH + (25S)-26-oxocholest-4-en-3-one + O2 => NAD+ + H2O + (25S)-3-oxocholest-4-en-26-oate
6. coenzyme A + ATP + (25S)-3-oxocholest-4-en-26-oate => AMP + diphosphate + (25S)-3-oxocholest-4-en-26-oyl-CoA
   catalysed by: Rv3515c; medium-chain acyl-CoA synthetase [peroxisomal membrane]; 3-oxocholest-4-en-26-oate–CoA ligase
7. (25S)-3-oxocholest-4-en-26-oyl-CoA + A => 3-oxocholest-4,24-dien-26-oyl-CoA + A(H2)
   catalysed by: 3-oxocholest-4-en-26-oyl-CoA dehydrogenase (MT3609, MT3608)
8. 3-oxocholest-4,24-dien-26-oyl-CoA + H2O => 24-hydroxy-3-oxocholest-4-en-26-oyl-CoA
   catalysed by: Rv3516
9. 24-hydroxy-3-oxocholest-4-en-26-oyl-CoA + NAD+ => 3,24-dioxocholest-4-en-26-oyl-CoA + NADH + H+
10. coenzyme A + 3,24-dioxocholest-4-en-26-oyl-CoA => propanoyl-CoA + 3-oxochol-4-en-24-oyl-CoA
11. 3-oxochol-4-en-24-oyl-CoA + A => A(H2) + 3-oxochol-4,22-dien-24-oyl-CoA
   catalysed by: Rv3573c
12. 3-oxochol-4,22-dien-24-oyl-CoA + H2O => 22-hydroxy-3-oxochol-4-en-24-oyl-CoA
13. NAD+ + 22-hydroxy-3-oxochol-4-en-24-oyl-CoA => 3,22-dioxochol-4-en-24-oyl-CoA + NADH + H+
14. coenzyme A + 3,22-dioxochol-4-en-24-oyl-CoA => acetyl-CoA + 3-oxo-4-pregnene-20-carboxyl-CoA
   catalysed by: 3-ketoacyl-CoA thiolase, peroxisomal [peroxisome]; 3-ketoacyl-CoA thiolase / 3-oxoacyl CoA thiolase
15. A + 3-oxo-4-pregnene-20-carboxyl-CoA => 3-oxo-4,17-pregnadiene-20-carboxyl-CoA + A(H2)
   catalysed by: 3-oxo-23,24-bisnorchol-4-en-22-oyl-CoA dehydrogenase (Rv3544c, Rv3543c); 3-oxo-23,24-bisnorchol-4-en-22-oyl-CoA dehydrogenase (06520, 06530)
16. 3-oxo-4,17-pregnadiene-20-carboxyl-CoA + H2O => 17-hydroxy-3-oxo-4-pregnane-20-carboxyl-CoA
   catalysed by: 3-oxo-23,24-bisnorchol-4,17(20)-dien-22-oyl-CoA hydratase (06550, 06540)
17. 17-hydroxy-3-oxo-4-pregnane-20-carboxyl-CoA => androst-4-ene-3,17-dione + propanoyl-CoA
   catalysed by: 06560; MT3644

The pathway described above is: cholesterol degradation to androstenedione I (cholesterol oxidase)

Identifier: PWY-6945
